N,N-dihydroxy-L-dihomomethionine + H(+) = (E)-5-(methylsulfanyl)pentanal oxime + CO2 + H2O
Rhea reaction RHEA:25706

Left side:
- N,N-dihydroxy-L-dihomomethionine [N,N-dihydroxy-L-dihomomethioninate]: CHEBI:134665; formula C7H14NO4S, charge -1; SMILES CSCCCC[C@@H](C(=O)[O-])N(O)O
- H(+) [hydron]: CHEBI:15378; formula H, charge 1; SMILES [H+]
Right side:
- (E)-5-(methylsulfanyl)pentanal oxime: CHEBI:134682; formula C6H13NOS, charge 0; SMILES CSCCCC/C=N/O
- CO2 [carbon dioxide]: CHEBI:16526; formula CO2, charge 0; SMILES O=C=O
- H2O [water]: CHEBI:15377; formula H2O, charge 0; SMILES O
Reaction SMILES (left to right): CSCCCC[C@@H](C(=O)[O-])N(O)O.[H+]>>CSCCCC/C=N/O.O=C=O.[H]O[H]
Status: approved, chemically balanced.
Cross-references: MetaCyc RXN-13020
Comment: RHEA:25706 part-of RHEA:32719
Specific form of: an L-N,N-dihydroxypolyhomomethionine + H(+) = an (E)-omega-(methylsulfanyl)-alkanal oxime + CO2 + H2O (RHEA:51980)

Literature: PMID:12609033, PMID:11133994
